Pathway figure: Molecular regulation by SAA during osteoclastogenesis induced by RANKL
Paper: Salvianolic Acid A Mitigates Osteoporotic Bone Loss by Repressing Reactive Oxygen Species via the Nrf2–HO‐1 Pathway. Hao Qiu, et al. Phytother Res. 2025 Aug 06;39(11). PMC12605832, F7
Text mining of the figure suggests these Homo sapiens genes: TRAF6, NFATC1, MMP9, ATP6V0D2
Text mining of the figure suggests these Mus musculus genes: Traf6, Saa, oh, Nfatc1, 106821731, Mmp9, Atp6v0d2

Caption: An overview of the molecular regulation by SAA during osteoclastogenesis induced by RANKL. RANKL binding to RANK activates NF‐κB and MAPK signaling, leading to NFATc1 nuclear translocation and amplification, which initiates osteoclastogenesis. However, all three key pathways could be effectively blocked by SAA treatment. In addition, SAA attenuated RANKL‐induced ROS accumulation by boosting Nrf2 expression and its movement to the nucleus. Adapted from “NF‐κB Signaling Pathway,” by BioRender.com (2022). Retrieved from https://app.biorender.com/biorender‐templates
